ModelSEED biochemistry: compounds

Veatchine (cpd03632): formula C22H34NO2, charge 1, mass 343.0; SMILES C=C1C2CCC3C(CCC4[C@@]5(C)CCC[C@@]34C3OCC[NH+]3C5)(C2)[C@H]1O; InChIKey MGAZMNWJFPAAIU-FEDPRYSUSA-O; KEGG C06092; reaction: ent-Kaurene <=> Veatchine (rxn04146)
3-Butyn-1-ol (cpd03665): formula C4H6O, charge 0, mass 70.0; SMILES C#CCCO; InChIKey OTJZCIYGRUNXTP-UHFFFAOYSA-N; synonyms 1-butyn-4-ol; 3-butynol; 3-butynyl alcohol; 4-hydroxy-1-butyne; 4-hydroxy-but-1-yne; but-3-yn-1-ol; ethynylmethyl carbinol; homopropargyl alcohol; KEGG C06146; ChEBI 27444; reaction: PQQH2 + 3-Butyn-1-al <=> Pyrroloquinoline-quinone + 3-Butyn-1-ol (rxn03470)
6-(3'-Triphosphoryl-1'-methylglyceryl)-7-methyl-7,8-dihydrobiopterin (cpd03667): formula C11H16N5O13P3, charge -4, mass 520.0; SMILES CC1=Nc2nc(N)[nH]c(=O)c2NC1C(C)(O)C(O)COP(=O)([O-])OP(=O)([O-])OP(=O)([O-])[O-]; InChIKey GTTRVWFWLXCQJY-UHFFFAOYSA-J; KEGG C06149; reaction: 2 S-Adenosyl-L-methionine + 2,5-Diamino-6-(5'-triphosphoryl-3',4'-trihydroxy-2'-oxopentyl)- amino-4-oxopyrimidine => H2O + 2 S-Adenosyl-homocysteine + 2 H+ + 6-(3'-Triphosphoryl-1'-methylglyceryl)-7-methyl-7,8-dihydrobiopterin (rxn03471)
muco-Inositol (cpd03668): formula C6H12O6, charge 0, mass 180.0; SMILES O[C@H]1[C@H](O)[C@@H](O)[C@@H](O)[C@H](O)[C@H]1O; InChIKey CDAISMWEOUEBRE-GNIYUCBRSA-N; synonyms 1,2,4,5/3,6-cyclohexanehexol; KEGG C06152; MetaCyc CPD-8054
L-myo-Inositol 5-phosphate (cpd03670): formula C6H11O9P, charge -2, mass 259.0; SMILES O=P([O-])([O-])O[C@H]1[C@H](O)[C@@H](O)[C@@H](O)[C@@H](O)[C@@H]1O; InChIKey INAPMGSXUVUWAF-KXXVROSKSA-L; synonyms (1r,2R,3S,4r,5R,6S)-2,3,4,5,6-pentahydroxycyclohexyl phosphate; 1D-myo-inositol 5-monophosphate; 1D-myo-inositol 5-phosphate; 1D-myo-Inositol 5-phosphate; 1D-myo-inositol (5)-monophosphate; D-myo-inositol 5-monophosphate; D-myo-inositol (5)-monophosphate; Ins(5)P; KEGG C06155; MetaCyc CPD-6701; ChEBI 84141; reaction: H2O + L-myo-Inositol 5-phosphate => Phosphate + L-Inositol (rxn21253)
D-Fucono-1,4-lactone (cpd03673): formula C6H10O5, charge 0, mass 162.0; SMILES C[C@@H](O)[C@@H]1OC(=O)[C@H](O)[C@H]1O; InChIKey VASLEPDZAKCNJX-AIHAYLRMSA-N; KEGG C06158
Macarpine (cpd03679): formula C22H18NO6, charge 1, mass 392.0; SMILES COc1cc2c3c(OC)cc4c(c3c[n+](C)c2c2cc3c(cc12)OCO3)OCO4; InChIKey SBVRPBAVNZNLKX-UHFFFAOYSA-N; synonyms 5,7-dimethoxy-13-methyl-2H,10H-[1,3]dioxolo[4,5-i][1,3]dioxolo[4',5':4,5]benzo[1,2-c]phenanthridinium; KEGG C06165; MetaCyc CPD-7848; ChEBI 17101; reaction: O2 + H+ + Dihydromacarpine => H2O2 + Macarpine (rxn03261)
Anapheline (cpd03693): formula C13H26N2O, charge 2, mass 224.0; SMILES O=C(C[C@@H]1CCCC[NH2+]1)C[C@@H]1CCCC[NH2+]1; InChIKey JFMCQBGTUJUOAB-RYUDHWBXSA-P; synonyms L-(+)-Anaferine; KEGG C06183; reaction: Piperideine + Pelletierine <=> Anapheline (rxn03479)
ADP-mannose (cpd03700): formula C16H23N5O15P2, charge -2, mass 587.0; SMILES Nc1ncnc2c1ncn2[C@@H]1O[C@H](COP(=O)([O-])OP(=O)([O-])O[C@H]2O[C@H](CO)[C@@H](O)[C@H](O)[C@@H]2O)[C@@H](O)[C@H]1O; InChIKey WFPZSXYXPSUOPY-RYRBFGMPSA-L; synonyms APD-D-mannose; KEGG C06192; MetaCyc ADP-MANNOSE; BiGG adpman; reaction: H2O + ADP-mannose => AMP + 2 H+ + D-Mannose1-phosphate (rxn01936)
UppppU (cpd03706): formula C18H22N4O23P4, charge -4, mass 786.0; SMILES O=c1ccn([C@@H]2O[C@H](COP(=O)([O-])OP(=O)([O-])OP(=O)([O-])OP(=O)([O-])OC[C@H]3O[C@@H](n4ccc(=O)[nH]c4=O)[C@H](O)[C@@H]3O)[C@@H](O)[C@H]2O)c(=O)[nH]1; InChIKey NMLMACJWHPHKGR-NCOIDOBVSA-J; synonyms P1,P4-Bis(5'-uridyl) tetraphosphate; KEGG C06198; reaction: H2O + UppppU => UTP + 2 H+ + UMP (rxn00714)
Hordenine (cpd03707): formula C10H16NO, charge 1, mass 166.0; SMILES C[NH+](C)CCc1ccc(O)cc1; InChIKey KUBCEEMXQZUPDQ-UHFFFAOYSA-O; synonyms 4-[2-(Dimethylamino)ethyl]phenol; KEGG C06199; reaction: S-Adenosyl-homocysteine + H+ + Hordenine => S-Adenosyl-L-methionine + N-Methyltyramine (rxn02771)
Benzoyl phosphate (cpd03713): formula C7H5O5P, charge -2, mass 201.0; SMILES O=C(OP(=O)([O-])[O-])c1ccccc1; InChIKey SYLLWWIXOMLOPY-UHFFFAOYSA-L; KEGG C06206; reaction: H2O + Benzoyl phosphate => Phosphate + H+ + Benzoate (rxn01034)
2,6-Dihydroxyphenylacetate (cpd03714): formula C8H7O4, charge -1, mass 167.0; SMILES O=C([O-])Cc1c(O)cccc1O; InChIKey CROCAQYJJNCZQH-UHFFFAOYSA-M; KEGG C06207; reaction: 2-Hydroxyphenylacetate => 2,6-Dihydroxyphenylacetate (rxn03404)
N-Methyltryptamine (cpd03717): formula C11H15N2, charge 1, mass 175.0; SMILES C[NH2+]CCc1c[nH]c2ccccc12; InChIKey NCIKQJBVUNUXLW-UHFFFAOYSA-O; synonyms 1-Methyl-2-(3-indolyl)ethylamine; 2-(1H-indol-3-yl)-N-methylethanamine; N-Methylindoleethylamine; Nomega-methyltryptamine; KEGG C06213; MetaCyc CPD-21514; reaction: S-Adenosyl-L-methionine + Tryptamine <=> S-Adenosyl-homocysteine + H+ + N-Methyltryptamine (rxn01565)
3,4-Dihydroxystyrene (cpd03723): formula C8H8O2, charge 0, mass 136.0; SMILES C=Cc1ccc(O)c(O)c1; InChIKey FBTSUTGMWBDAAC-UHFFFAOYSA-N; synonyms 4-ethenylbenzene-1,2-diol; KEGG C06224; MetaCyc CPD-22699; reaction: H+ + Caffeate => CO2 + 3,4-Dihydroxystyrene (rxn02415)
4-Methyl-L-glutamate (cpd03728): formula C6H10NO4, charge -1, mass 160.0; SMILES CC(C[C@H]([NH3+])C(=O)[O-])C(=O)[O-]; InChIKey KRKRAOXTGDJWNI-BKLSDQPFSA-M; KEGG C06234; reaction: H2O + 4-Methyl-L-glutamate => NH3 + 4 H+ + 4-Methylene-2-oxoglutarate (rxn03443)
L-Arabinose 1-phosphate (cpd03730): formula C5H9O8P, charge -2, mass 229.0; SMILES O=P([O-])([O-])OC1OC[C@H](O)[C@H](O)[C@H]1O; InChIKey ILXHFXFPPZGENN-HWQSCIPKSA-L; KEGG C06238; reaction: UTP + H+ + L-Arabinose 1-phosphate <=> PPi + UDP-L-arabinose (rxn02208)
alpha-L-Arabinose 1-phosphate (cpd03731): formula C5H9O8P, charge -2, mass 229.0; SMILES O=P([O-])([O-])O[C@@H]1OC[C@H](O)[C@H](O)[C@H]1O; InChIKey ILXHFXFPPZGENN-KLVWXMOXSA-L; KEGG C06239; MetaCyc CPD-11650
D-Ribose 1-diphosphate (cpd03735): formula C5H9O10P2, charge -3, mass 292.0; SMILES O=P([O-])([O-])OP(=O)([O-])OC1C[C@H](O)[C@@H](CO)O1; InChIKey JMZCANZTMZRVOD-PYHARJCCSA-K; KEGG C06248
Paragloboside (beta 1->3) (cpd03739): formula C45H79N2O23R, charge 0, mass 1016.0; SMILES *C(=O)NC(CO[C@@H]1O[C@H](CO)[C@@H](O[C@@H]2O[C@H](CO)[C@H](O)[C@H](O[C@@H]3O[C@H](CO)[C@H](O)[C@H](O[C@@H]4O[C@H](CO)[C@H](O)[C@H](O)[C@H]4O)[C@H]3NC(C)=O)[C@H]2O)[C@H](O)[C@H]1O)C(O)/C=C\CCCCCCCCCCCCC; synonyms Ceramidetetrahexoside (beta 1->3); Ceramidetetrasaccharide (beta1->3); Gal-beta1->3GalNAc-beta1->3Gal-beta1->4Glc-beta1->1'Cer; KEGG C06272
Paragloboside (beta 1->4) (cpd03740): formula C45H79N2O23R, charge 0, mass 1016.0; SMILES *C(=O)NC(CO[C@@H]1O[C@H](CO)[C@@H](O[C@@H]2O[C@H](CO)[C@H](O)[C@H](O[C@@H]3O[C@H](CO)[C@H](O[C@@H]4O[C@H](CO)[C@H](O)[C@H](O)[C@H]4O)[C@H](O)[C@H]3NC(C)=O)[C@H]2O)[C@H](O)[C@H]1O)C(O)/C=C\CCCCCCCCCCCCC; synonyms Ceramidetetrahexoside (beta 1->4); Ceramidetetrasaccharide (beta 1->4); Gal-beta1->4GalNAc-beta1->3Gal-beta1->4Glc-beta1->1'Cer; KEGG C06273
NeuGc-alpha2->8NeuGc2->3LacCer (cpd03741): formula C53H88N3O31R, charge -2, mass 1263.0; SMILES *C(=O)N[C@@H](CO[C@@H]1O[C@H](CO)[C@@H](O[C@@H]2O[C@H](CO)[C@H](O)[C@H](O[C@]3(C(=O)[O-])C[C@H](O)[C@@H](NC(=O)CO)[C@H]([C@H](O)[C@@H](CO)O[C@]4(C(=O)[O-])C[C@H](O)[C@@H](NC(=O)CO)[C@H]([C@H](O)[C@H](O)CO)O4)O3)[C@H]2O)[C@H](O)[C@H]1O)[C@H](O)/C=C/CCCCCCCCCCCCC; synonyms NeuGc-alpha2->8NeuGc2->3Gal-beta1->4Glc-beta1->1'Cer; KEGG C06297
NeuGc-alpha2->8NeuGc-alpha2->8NeuGc2->3LacCer (cpd03743): formula C64H104N4O40R, charge -3, mass 1569.0; SMILES *C(=O)N[C@@H](CO[C@@H]1O[C@H](CO)[C@@H](O[C@@H]2O[C@H](CO)[C@H](O)[C@H](O[C@]3(C(=O)[O-])C[C@H](O)[C@@H](NC(=O)CO)[C@H]([C@H](O)[C@@H](CO)O[C@]4(C(=O)[O-])C[C@H](O)[C@@H](NC(=O)CO)[C@H]([C@H](O)[C@@H](CO)O[C@]5(C(=O)[O-])C[C@H](O)[C@@H](NC(=O)CO)[C@H]([C@H](O)[C@H](O)CO)O5)O4)O3)[C@H]2O)[C@H](O)[C@H]1O)[C@H](O)/C=C/CCCCCCCCCCCCC; synonyms NeuGc-alpha2->8NeuGc-alpha2->8NeuGc2->3Gal-beta1->4Glc-beta1->1'Cer; KEGG C06300
GalNAc-beta1->4(NeuGc-alpha2->8NeuGc2->3)LacCer (cpd03744): formula C61H101N4O36R, charge -2, mass 1466.0; SMILES *C(=O)N[C@@H](CO[C@@H]1O[C@H](CO)[C@@H](O[C@@H]2O[C@H](CO)[C@H](O[C@@H]3O[C@H](CO)[C@H](O)[C@H](O)[C@H]3NC(C)=O)[C@H](O[C@]3(C(=O)[O-])C[C@H](O)[C@@H](NC(=O)CO)[C@H]([C@H](O)[C@@H](CO)O[C@]4(C(=O)[O-])C[C@H](O)[C@@H](NC(=O)CO)[C@H]([C@H](O)[C@H](O)CO)O4)O3)[C@H]2O)[C@H](O)[C@H]1O)[C@H](O)/C=C/CCCCCCCCCCCCC; synonyms GalNAc-beta1->4(NeuGc-alpha2->8NeuGc2->3)Gal-beta1->4Glc-beta1- >1'Cer; GalNAc-beta1->4(NeuGc-alpha2->8NeuGc2->3)Gal-beta1->4Glc-beta1->1'Cer; KEGG C06302
(+)-Camphene (cpd03745): formula C10H16, charge 0, mass 136.0; SMILES C=C1[C@H]2CC[C@H](C2)C1(C)C; InChIKey CRPUJAZIXJMDBK-DTWKUNHWSA-N; synonyms (+)-Comphene; (1R)-2,2-dimethyl-3-methylenebicyclo[2.2.1]heptane; (1R,4S)-(+)-camphene; (1R,4S)-2,2-dimethyl-3-methylenebicyclo[2.2.1]heptane; (1R,4S)-2,2-dimethyl-3-methylidenebicyclo[2.2.1]heptane; (1R,4S)-camphene; d-camphene; KEGG C06304; MetaCyc CPD-8767; ChEBI 20; reaction: Geranyldiphosphate <=> PPi + (+)-Camphene (rxn16817)
L-Tagatose 6-phosphate (cpd03753): formula C6H11O9P, charge -2, mass 259.0; SMILES O=P([O-])([O-])OC[C@@H]1O[C@@](O)(CO)[C@H](O)[C@@H]1O; InChIKey BGWGXPAPYGQALX-KCDKBNATSA-L; synonyms L-tagatofuranose 6-phosphate; L-tagatose-6-phosphate; KEGG C06312; MetaCyc L-TAGATOSE-6-PHOSPHATE; reaction: NAD + Galactitol 1-phosphate <=> NADH + H+ + L-Tagatose 6-phosphate (rxn03489)
D-erythro-Ascorbate (cpd03757): formula C5H5O5, charge -1, mass 145.0; SMILES O=C1O[C@H](CO)C([O-])=C1O; InChIKey ZZZCUOFIHGPKAK-UWTATZPHSA-M; synonyms (2R)-4-hydroxy-2-(hydroxymethyl)-5-oxo-2,5-dihydrofuran-3-olate; dehydro-D-arabinono-1,4-lactone anion; ChEBI 58277; BiGG ertascb__D; reaction: O2 + D-Arabinono-1,4-lactone => H2O2 + H+ + D-erythro-Ascorbate (rxn01960)
(2S)-2-{[1-(R)-Carboxyethyl]amino}pentanoate (cpd03767): formula C8H14NO4, charge -1, mass 188.0; SMILES CCC[C@H]([NH2+][C@H](C)C(=O)[O-])C(=O)[O-]; InChIKey AMDDRMIFTJHJGD-RITPCOANSA-M; synonyms (2S)-2-[(R)-1-carboxyethylamino]pentanoate; (2S)-2-{[(1R)-1-carboxylatoethyl]ammonio}pentanoate; (2S)-2-{[(1R)-1-carboxylatoethyl]azaniumyl}pentanoate; N-[(1R)-1-carboxyethyl]-L-norvaline; KEGG C06326; MetaCyc CPD-2022; ChEBI 58799; reaction: H2O + NAD + (2S)-2-{[1-(R)-Carboxyethyl]amino}pentanoate <=> NADH + Pyruvate + H+ + L-Norvaline (rxn02650)
2-Methylquinoline-3,4-diol (cpd03772): formula C10H10NO2, charge 1, mass 175.0; SMILES CC1=C(O)C(=O)c2ccccc2[NH2+]1; InChIKey FSCXZVPPDJYLDD-UHFFFAOYSA-O; synonyms 3-Hydroxy-2-methyl-1H-quinolin-4-one; 3-hydroxy-2-methyl-1H-quinolin-4-one; 3-hydroxy-2-methylquinolin-4(1H)-one; KEGG C06331, C11504; MetaCyc 3-HYDROXY-2-METHYL-1H-QUINOLIN-4-ONE; ChEBI 29216; reaction: O2 + 2-Methylquinoline-3,4-diol => H+ + CO + N-Acetylanthranilate (rxn03495)
Orthanilic acid (cpd03774): formula C6H6NO3S, charge -1, mass 172.0; SMILES Nc1ccccc1S(=O)(=O)[O-]; InChIKey ZMCHBSMFKQYNKA-UHFFFAOYSA-M; synonyms 2-Aminobenzenesulfonate; 2-Aminobenzenesulfonic acid; 2-aminobenzenesulfonate; 2-aminobenzenesulfonic acid; aniline-2-sulfonate; aniline-2-sulfonic acid; o-Aminobenzenesulfonic acid; o-sulfanilic acid; KEGG C06333; MetaCyc 2-AMINOBENZENESULFONATE; ChEBI 15942; reaction: NADH + O2 + 2 H+ + Orthanilic acid => NAD + NH3 + 3-Sulfocatechol (rxn03496)
Metanilic acid (cpd03775): formula C6H6NO3S, charge -1, mass 172.0; SMILES Nc1cccc(S(=O)(=O)[O-])c1; InChIKey ZAJAQTYSTDTMCU-UHFFFAOYSA-M; synonyms 3-Aminobenzenesulfonate; 3-Aminobenzenesulfonic acid; m-Aminobenzenesulfonic acid; KEGG C06334
2,5,6-Trihydroxy-5,6-dihydroquinoline (cpd03780): formula C9H9NO3, charge 0, mass 179.0; SMILES O=c1ccc2c([nH]1)C=CC(O)C2O; InChIKey HPQLNKXDNOVXAK-UHFFFAOYSA-N; synonyms 5,6-dihydroquinoline-2,5,6-triol; KEGG C06339; MetaCyc 256-TRIHYDROXY-56-DIHYDROQUINOLINE; ChEBI 17244; reaction: NADH + O2 + H+ + 2-Quinolone => NAD + 2,5,6-Trihydroxy-5,6-dihydroquinoline (rxn03497)
3-Methyl-quinolin-2,8-diol (cpd03785): formula C10H9NO2, charge 0, mass 175.0; SMILES Cc1cc2cccc(O)c2[nH]c1=O; InChIKey GODHBZSNKYNBID-UHFFFAOYSA-N; KEGG C06344